Organism: Homo sapiens

Regulation collected from pathway and interaction resources:
1. CD96 (T-cell surface protein tactile) acts on [this gene product] [CellChatDB, Cellinker, HINT, HPRD, Wojtowicz2020, connectomeDB2020; PMID 15034010, 24658051, 30759143, 30528596, 33961781, 19056733, 17971293]
2. CD226 (CD226 antigen) acts on [this gene product] [CellPhoneDB, HINT, HPRD, IntAct, Lit-BM-17, Wojtowicz2020, connectomeDB2020; PMID 15039383, 12913096, 21982860, 30591568, 31253644, 15607800]
3. NECTIN3 (Nectin-3) acts on [this gene product] [CellChatDB, CellPhoneDB, DIP, HINT, HPMR, HPRD, ICELLNET, SPIKE, Wang, Wojtowicz2020, connectomeDB2020; PMID 23027581, 11544254, 22902367, 12759359, 16189514, 12011057]
4. TIGIT (T-cell immunoreceptor with Ig and ITIM domains) acts on [this gene product] [CellPhoneDB, HINT, IntAct, Lit-BM-17, Wojtowicz2020, connectomeDB2020; PMID 19815499, 24987108, 21982860, 22421438, 28515320]
5. VTN (Vitronectin) acts on [this gene product] [CellTalkDB, Cellinker, Fantom5, HPRD, Ramilowski2015, SPIKE, connectomeDB2020, iTALK; PMID 11437656, 16189514]
6. MARCHF9 (E3 ubiquitin-protein ligase MARCHF9) inhibits [this gene product] [SIGNOR; PMID 19457934]
7. NECTIN2 (Nectin-2) acts on [this gene product] [Cellinker; PMID 30759143]
8. TNFSF9 (Tumor necrosis factor ligand superfamily member 9) acts on [this gene product] [CellTalkDB; PMID 32103204]
9. ATM (Serine-protein kinase ATM) activates (majority of sources) or inhibits [this gene product] [TRRUST; PMID 21406724]
10. TFAP2A (Transcription factor AP-2-alpha) induces transcription of [this gene product] [DoRothEA-A, ExTRI, GEREDB, HTRI, HTRIdb, TRRUST, DoRothEA confidence A; PMID 9880562]
11. Binding partners, no direction known: AP1M2 [HPRD, SPIKE; PMID 11573956, 16189514]; DYNLT3 [HPRD, SPIKE; PMID 11751937, 16189514]; NECTIN1 [DIP, HPRD; PMID 22902367, 12011057]; [this gene product] [HINT, HPRD; PMID 12663789, 25631086]; SFTPC [HINT, IntAct; PMID 33961781, 32296183]

Intercellular roles and location: adhesion, cell adhesion, cell surface, cell surface ligand, extracellular, intracellular, matrix adhesion, plasma membrane, plasma membrane transmembrane, receptor, secreted, transmembrane, transmembrane predicted

Target: PVR
Identifier: P15151
Protein name: Poliovirus receptor